(1R,4S)-Iso-dihydrocarvone
KEGG compound C11412

## Properties
- Formula: C10H16O
- Exact mass: 152.1201
- Mol weight: 152.23

## Reactions
- (+)-(S)-Carvone + Reduced acceptor <=> (1R,4S)-Iso-dihydrocarvone + Acceptor (R06372, EC 1.3.99.25)
- (1R,2R,4S)-Iso-dihydrocarveol + NAD+ <=> (1R,4S)-Iso-dihydrocarvone + NADH + H+ (R06377, EC 1.1.1.296)
- (1R,2S,4S)-Neoiso-dihydrocarveol + NAD+ <=> (1R,4S)-Iso-dihydrocarvone + NADH + H+ (R06379, EC 1.1.1.296)
- (1R,4S)-Iso-dihydrocarvone <=> (1S,4S)-Dihydrocarvone (R06381)
- (1R,4S)-Iso-dihydrocarvone + NADPH + Oxygen + H+ <=> (4S,7R)-4-Isopropenyl-7-methyl-2-oxo-oxepanone + NADP+ + H2O (R06387, EC 1.14.13.105)

## Pathways
- Limonene and pinene degradation (map00903)
- Microbial metabolism in diverse environments (map01120)

## Classification
- Lipids > PR  Prenol lipids > PR01 Isoprenoids > PR0102 C10 isoprenoids (monoterpenes) > PR010209 Menthane monoterpenoids

## Cross-references
- PubChem: 13586
- ChEBI: 155
- LIPIDMAPS: LMPR0102090037
- NIKKAJI: J995.645J
